# Isoxepac (USAN/INN)
KEGG drug D04638
Also called: Artil (TN)

Properties:
Formula: C16H12O4
Exact mass: 268.0736
Mol weight: 268.26

Efficacy:
Anti-inflammatory

Class:
Anti-inflammatory
DG01504  Nonsteroidal anti-inflammatory drug (NSAID)
DG01906  Anti-inflammatory drug, acetic acid derivatives

Classification:
Drug groups > Anti-inflammatory > DG01504  Nonsteroidal anti-inflammatory drug (NSAID) > DG01906  Anti-inflammatory drug, acetic acid derivatives

Cross-references:
CAS: 55453-87-7
PubChem: 47206481
LigandBox: D04638
NIKKAJI: J11.446D
